Organism: Paracoccidioides brasiliensis (strain Pb03)

Sub-pathway: protein N(6)-(lipoyl)lysine from octanoyl-[acyl-carrier-protein]
Step 2 of 2: Lipoyl synthase, mitochondrial, gene PABG_05724, UniProt C0SDG9, EC 2.8.1.8
  [[Fe-S] cluster scaffold protein carrying a second [4Fe-4S](2+) cluster] + N(6)-octanoyl-L-lysyl-[protein] + 2 oxidized [2Fe-2S]-[ferredoxin] + 2 S-adenosyl-L-methionine + 4 H(+) = [[Fe-S] cluster scaffold protein] + N(6)-[(R)-dihydrolipoyl]-L-lysyl-[protein] + 4 Fe(3+) + 2 hydrogen sulfide + 2 5'-deoxyadenosine + 2 L-methionine + 2 reduced [2Fe-2S]-[ferredoxin] [RHEA:16585]
  Cofactors: [4Fe-4S] cluster
  Location: Mitochondrion
  Function: Catalyzes the radical-mediated insertion of two sulfur atoms into the C-6 and C-8 positions of the octanoyl moiety bound to the lipoyl domains of lipoate-dependent enzymes, thereby converting the octanoylated domains into lipoylated derivatives.
  Evidence for the pathway: by sequence model

Pathway: protein lipoylation via endogenous pathway (protein modification) in Paracoccidioides brasiliensis (strain Pb03).
